Pathway: L-phenylalanine degradation
Organism: Bordetella pertussis (strain Tohama I / ATCC BAA-589 / NCTC 13251)

Class: Amino-acid degradation

Sub-pathway: acetoacetate and fumarate from L-phenylalanine
Step 4 of 6: Homogentisate 1,2-dioxygenase, gene hmgA (BP3134), UniProt Q7VUG2, EC 1.13.11.5
  homogentisate + O2 = 4-maleylacetoacetate + H(+) [RHEA:15449]
  Cofactors: Fe cation
  Function: Involved in the catabolism of homogentisate (2,5-dihydroxyphenylacetate or 2,5-OH-PhAc), a central intermediate in the degradation of phenylalanine and tyrosine. Catalyzes the oxidative ring cleavage of the aromatic ring of homogentisate to yield maleylacetoacetate.
  Evidence for the pathway: by sequence model
